Regulon: yybP-ykoY regulon
Species: Vibrio vulnificus CMCP6
Database: RegPrecise 3
Regulator family: RF00080
Regulog: yybP-ykoY - Vibrionales
Regulator type: RNA regulatory element
Size: 3 genes in 3 operons
Method: comparative genomics reconstruction; positions are relative to the first gene's start codon

Regulated operons:
- COG2119. Element: TGCGCCTGTCTTTGG... at -206 (score 54.3). Genes: COG2119 (VV1_0988): hypothetical protein.
- COG0530. Element: ATAGCGCCGCTTAAG... at -323 (score 52.5). Genes: COG0530 (VV20505): Inner membrane protein YrbG, predicted calcium/sodium:proton antiporter.
- ykoY. Element: ATCGAACGTTTGGGG... at -304 (score 39.3). Genes: ykoY (VV20239): Integral membrane protein TerC.
